A mathematical model

Component SERCA
  T_Cai = Ca_i / kdcai
  T_Casr = Ca_sr / kdcasr
  T_H1 = H_i / kdh1
  T_Hi = H_i^n / kdhi
  T_Hsr = H_i^n / kdhsr
  T_H = H_i / kdh
  a_p1 = k_p1 * ATP
  a_p2 = k_p2 * T_Cai^2 / (T_Cai^2 + T_Cai^2 * T_Hi + T_Hi * (1 + T_H1))
  a_p3 = k_p3 * T_Hsr / (T_Casr^2 * T_H + T_H + T_Hsr * (1 + T_H))
  a_m1 = k_m1 * T_Hi / (T_Cai^2 + T_Cai^2 * T_Hi + T_Hi * (1 + T_H1))
  a_m2 = k_m2 * ADP * T_Casr^2 * T_H / (T_Casr^2 * T_H + T_H + T_Hsr * (1 + T_H))
  a_m3 = k_m3 * P_i
  s1 = a_p2 * a_p3 + a_m1 * a_p3 + a_m1 * a_m2
  s2 = a_p1 * a_p3 + a_m2 * a_p1 + a_m2 * a_m3
  s3 = a_p1 * a_p2 + a_m3 * a_m1 + a_m3 * a_p2
  v_cycle = (a_p1 * a_p2 * a_p3 - a_m1 * a_m2 * a_m3) / (s1 + s2 + s3)
  d(Ca_sr)/dtime = 1

This is A Thermodynamic Model of the Cardiac Sarcoplasmic/Endoplasmic Ca(2+) (SERCA) Pump (CellML model).

Publication: PMID 19254563

This CellML model has been unit checked and is known to run in both OpenCell and COR. This particular version of the CellML model describes the three-state cooperative SERCA model and recreates figure 13. In order to recreate this figure we have had to add an additional equation to the model to define the rate of change in Casr. Please also note there are typographical errors in the original paper and [H+] should be raised to the power of n (n=2) for T_Hi and T_Hsr. Also in figure 12 the concentrations of ADP should be 8uM and 20uM rather than 20uM and 40uM.
ABSTRACT: We present a biophysically based kinetic model of the cardiac SERCA pump that consolidates a range of experimental data into a consistent and thermodynamically constrained framework. The SERCA model consists of a number of sub-states with partial reactions that are sensitive to Ca(2+) and pH, and to the metabolites MgATP, MgADP, and Pi. Optimization of model parameters to fit experimental data favors a fully cooperative Ca(2+)-binding mechanism and predicts a Ca(2+)/H(+) counter-transport stoichiometry of 2. Moreover, the order of binding of the partial reactions, particularly the binding of MgATP, proves to be a strong determinant of the ability of the model to fit the data. A thermodynamic investigation of the model indicates that the binding of MgATP has a large inhibitory effect on the maximal reverse rate of the pump. The model is suitable for integrating into whole-cell models of cardiac electrophysiology and Ca(2+) dynamics to simulate the effects on the cell of compromised metabolism arising in ischemia and hypoxia.
The complete original paper reference is cited below:
A Thermodynamic Model of the Cardiac Sarcoplasmic/Endoplasmic Ca(2+) (SERCA) Pump, Kenneth Tran, Nicolas P. Smith, Denis S. Loiselle, and Edmund J. Crampin, 2009, Biophysical Journal , 96 (5) 2029-2042. PubMed ID: 19254563